Pathway figure: Mathematical Model of CR3/TLR2 Crosstalk in the Context of Francisella tularensis Infection
Paper: A Mathematical Model of CR3/TLR2 Crosstalk in the Context of Francisella tularensis Infection. Rachel Leander, et al. PLoS Comput Biol. 2012 Nov;8(11):e1002757. PMC3486853, Figure 3

Caption: Rac and Ras cooperate to activate Raf, while Rac stimulates the PI3K/Akt pathway. In addition, complement-bound CR3 () activates Lyn, which leads to the activation of PI3K and the accumulation of PIP3 at the immunological synapse. PIP3, recruits positive (Vav) and negative (GAP) regulators of Ras and Rac to the immunological synapse. (In this simplified model active Raf serves as a proxy for active ERK, as explained in the text. Red arrows denote inhibition, black arrows denote stimulation.)
